One subsystem of iJN746, a genome-scale metabolic model of Pseudomonas putida KT2440: 5 reactions and 4 genes.

1. Serine O-acetyltransferase, EC 2.3.1.30
   Acetyl-CoA + L-Serine ⇌ O-Acetyl-L-serine + Coenzyme A  (cytosol)
   Genes: cysE

2. Cysteine synthase, EC 2.5.1.47, 2.5.1.65
   O-Acetyl-L-serine + Hydrogen sulfide → Acetate + L-Cysteine + H+  (cytosol)
   Genes: cysK or cysM

3. Cysteinyl-tRNA synthetase, EC 6.1.1.16, 6.1.1.15
   ATP + L-Cysteine + TRNA(Cys) → AMP + L-Cysteinyl-tRNA(Cys) + Diphosphate  (cytosol)
   Genes: cysS

4. S-sulfo-L-cysteine sulfite lyase
   2 Reduced glutathione + S-Sulfo-L-cysteine ⇌ L-Cysteine + Oxidized glutathione + H+ + Sulfite  (cytosol)

5. O-acetyl-L-serine sulfhydrylase, EC 2.5.1.47
   O-Acetyl-L-serine + Thiosulfate → Acetate + S-Sulfo-L-cysteine  (cytosol)
   Genes: cysM

Genes: cysK, cysM, cysS, cysE

Subsystem: Cysteine Metabolism